Organism: Sus scrofa (Pig)

Sub-pathway: AMP from IMP
Step 1 of 2: Adenylosuccinate synthetase isozyme 1, gene ADSS1, UniProt A4Z6H0, EC 6.3.4.4
  IMP + L-aspartate + GTP = N(6)-(1,2-dicarboxyethyl)-AMP + GDP + phosphate + 2 H(+) [RHEA:15753]
  Cofactors: Mg(2+)
  Location: Cytoplasm
  Function: Component of the purine nucleotide cycle (PNC), which interconverts IMP and AMP to regulate the nucleotide levels in various tissues, and which contributes to glycolysis and ammoniagenesis. Catalyzes the first committed step in the biosynthesis of AMP from IMP.
  Evidence for the pathway: by sequence model
Step 1 of 2: Adenylosuccinate synthetase isozyme 2, gene ADSS2, UniProt A4Z6H1, EC 6.3.4.4
  IMP + L-aspartate + GTP = N(6)-(1,2-dicarboxyethyl)-AMP + GDP + phosphate + 2 H(+) [RHEA:15753]
  Cofactors: Mg(2+)
  Regulation: Inhibited competitively by AMP and IMP and non-competitively by fructose 1,6-bisphosphate.
  Location: Cytoplasm. Mitochondrion
  Evidence for the pathway: by sequence model

Pathway: AMP biosynthesis via de novo pathway (purine metabolism) in Sus scrofa (Pig).
